Organism: Sinorhizobium medicae (strain WSM419) (Ensifer medicae)

Member: 3-deoxy-manno-octulosonate cytidylyltransferase, gene kdsB (Smed_3427), UniProt A6UF15, EC 2.7.7.38
  3-deoxy-alpha-D-manno-oct-2-ulosonate + CTP = CMP-3-deoxy-beta-D-manno-octulosonate + diphosphate [RHEA:23448]
  Location: Cytoplasm
  Function: Activates KDO (a required 8-carbon sugar) for incorporation into bacterial lipopolysaccharide in Gram-negative bacteria.
  Evidence for the pathway: by sequence model

Pathway: lipopolysaccharide biosynthesis (bacterial outer membrane biogenesis) in Sinorhizobium medicae (strain WSM419) (Ensifer medicae).
